Reactions of EC class 3.2.1 outside named pathways (BKMS-react) (part 1 of 5)

-  (EC 3.2.1); mannosyl-oligosaccharide 1,2-alpha-mannosidase (EC 3.2.1.113); beta-1,2-mannosidase (EC 3.2.1.197); endoplasmic reticulum Man9GlcNAc2 1,2-alpha-mannosidase (EC 3.2.1.209); alpha-mannosidase (EC 3.2.1.24); beta-mannosidase (EC 3.2.1.25): 2-O-alpha-D-mannopyranosyl-D-mannopyranose + H2O = 2 alpha-D-mannopyranose
   note: natural substrates
   ids: MetaCyc RXN-17505,RXN-22444; BRENDA BR15988,BS361074,BS373783,BS380825,BS94117
- GDP-glucosidase (EC 3.2.1.42): GDP-glucose + H2O = D-glucose + GDP
   note: natural substrates
   ids: KEGG R00337; MetaCyc GDP-GLUCOSIDASE-RXN; SABIO-RK 14407; BRENDA BR16001
- 1,2-alpha-L-fucosidase (EC 3.2.1.63): methyl-2-alpha-L-fucopyranosyl-beta-D-galactoside + H2O = L-fucose + methyl beta-D-galactoside
   note: natural substrates
   ids: KEGG R04270,R06118; MetaCyc 12-ALPHA-L-FUCOSIDASE-RXN; BRENDA BR16017
- non-reducing end beta-L-arabinopyranosidase (EC 3.2.1.88): a beta-L-arabinoside + H2O = L-arabinose + an alcohol
   note: natural substrates, generic, polymer
   ids: KEGG R01760; MetaCyc BETA-L-ARABINOSIDASE-RXN; BRENDA BR16031
- mannosyl-glycoprotein endo-beta-N-acetylglucosaminidase (EC 3.2.1.96): 1-beta-aspartyl-N-acetyl-D-glucosaminylamine + H2O = L-asparagine + N-acetyl-D-glucosamine
   note: natural substrates
   ids: KEGG R01266; MetaCyc 3.2.2.11-RXN; SABIO-RK 1483; BRENDA BR19225
- steryl-beta-glucosidase (EC 3.2.1.104); glycosylceramidase (EC 3.2.1.62): cholesteryl-beta-D-glucoside + H2O = D-glucose + cholesterol
   note: natural substrates
   ids: KEGG R01460; MetaCyc STERYL-BETA-GLUCOSIDASE-RXN; BRENDA BR22654,BS447309
- thioglucosidase (EC 3.2.1.147): a thioglucoside + H2O = a sugar + a thiol
   note: natural substrates, generic
   ids: KEGG R01237; MetaCyc RXN-9946; BRENDA BR22663
- 6-phospho-beta-galactosidase (EC 3.2.1.85): a 6-phospho-beta-D-galactoside + H2O = 6-phospho-D-galactose + an alcohol
   note: natural substrates
   ids: KEGG R03255; MetaCyc 6-PHOSPHO-BETA-GALACTOSIDASE-RXN; BRENDA BR22674
- lacto-N-biosidase (EC 3.2.1.140): beta-D-Gal-(1->3)-beta-D-GlcNAc-(1->3)-beta-D-Gal-(1->4)-D-Glc + H2O = beta-D-Gal-(1->3)-D-GlcNAc + beta-D-Gal-(1->4)-D-Glc
   note: oligosaccharide lacto-N-biosylhydrolase; natural substrates
   ids: KEGG R05166,R06116; MetaCyc RXN-8731; BRENDA BR2717,BS448734
- beta-primeverosidase (EC 3.2.1.149): a 6-O-(beta-D-xylopyranosyl)-beta-D-glucopyranoside + H2O = 6-O-(beta-D-xylopyranosyl)-beta-D-glucopyranose + an alcohol
   note: natural substrates
   ids: KEGG R05788; MetaCyc 3.2.1.149-RXN; BRENDA BR29503
- neopullulanase (EC 3.2.1.135): pullulan + H2O = panose
   note: natural substrates
   ids: MetaCyc 3.2.1.135-RXN; BRENDA BR48199
- xyloglucan-specific endo-beta-1,4-glucanase (EC 3.2.1.151); xyloglucan-specific exo-beta-1,4-glucanase (EC 3.2.1.155): xyloglucan + H2O = 2 xyloglucan oligosaccharides
   note: natural substrates, generic, polymer
   ids: MetaCyc 3.2.1.151-RXN,3.2.1.155-RXN; BRENDA BR48203
- hesperidin 6-O-alpha-L-rhamnosyl-beta-D-glucosidase (EC 3.2.1.168): hesperidin + H2O = hesperetin + rutinose
   note: natural substrates
   ids: MetaCyc RXN-11759; BRENDA BR49328
- mannosylglycerate hydrolase (EC 3.2.1.170): 2-O-(alpha-D-mannopyranosyl)-D-glycerate + H2O = D-mannopyranose + D-glycerate
   note: natural substrates
   ids: MetaCyc RXN-14900; BRENDA BR49620
- 4-hydroxy-7-methoxy-3-oxo-3,4-dihydro-2H-1,4-benzoxazin-2-yl glucoside beta-D-glucosidase (EC 3.2.1.182); beta-glucosidase (EC 3.2.1.21): (2R)-4-hydroxy-3-oxo-3,4-dihydro-2H-1,4-benzoxazin-2-yl beta-D-glucopyranoside + H2O = 2,4-dihydroxy-2H-1,4-benzoxazin-3(4H)-one + D-glucose
   note: natural substrates
   ids: MetaCyc RXN-13137; SABIO-RK 14140; BRENDA BR50318,BS390659
- ginsenosidase type III (EC 3.2.1.191); ginsenosidase type I (EC 3.2.1.193): a protopanaxadiol-type ginsenoside with two glucosyl residues at position 3 + H2O = a protopanaxadiol-type ginsenoside with one glucosyl residue at position 3 + D-glucopyranose
   note: natural substrates
   ids: MetaCyc RXN-11131; BRENDA BR50689
- ginsenosidase type IV (EC 3.2.1.194): a protopanaxatriol-type ginsenoside with two glycosyl residues at position 6 + 2 H2O = a protopanaxatriol-type ginsenoside with no glycosidic modification at position 6 + D-glucopyranose + a monosaccharide
   note: natural substrates
   ids: MetaCyc RXN-14580; BRENDA BR50690
- ginsenosidase type IV (EC 3.2.1.194): a protopanaxatriol-type ginsenoside with two glycosyl residues at position 6 + H2O = a protopanaxatriol-type ginsenoside with a single glucosyl at position 6 + a monosaccharide
   note: natural substrates
   ids: MetaCyc RXN-14624; BRENDA BR50691
- ginsenosidase type IV (EC 3.2.1.194): a protopanaxatriol-type ginsenoside with a single glucosyl at position 6 + H2O = a protopanaxatriol-type ginsenoside with no glycosidic modification at position 6 + D-glucopyranose
   note: natural substrates
   ids: MetaCyc RXN-14625; BRENDA BR50692
- protodioscin 26-O-beta-D-glucosidase (EC 3.2.1.186): protodioscin + H2O = 26-deglucoprotodioscin + D-glucose
   note: natural substrates
   ids: MetaCyc RXN-14633; BRENDA BR50695
- ginsenoside Rb1 beta-glucosidase (EC 3.2.1.192); ginsenosidase type I (EC 3.2.1.193); ginsenosidase type IV (EC 3.2.1.194); ginsenosidase type II (EC 3.2.1.B23): ginsenoside Rb1 + H2O = (20S)-ginsenoside Rg3 + D-glucopyranose
   note: natural substrates
   ids: MetaCyc RXN-14630; BRENDA BR50698
-  (EC 3.2.1.z); ginsenosidase type III (EC 3.2.1.191); ginsenosidase type I (EC 3.2.1.193): a protopanaxadiol-type ginsenoside with two glucosyl residues at position 3 + 2 H2O = a protopanaxadiol-type ginsenoside with no glycosidic modification at position 3 + 2 D-glucopyranose
   note: natural substrates
   ids: MetaCyc RXN-14602; BRENDA BR50701
- ginsenosidase type III (EC 3.2.1.191); ginsenosidase type I (EC 3.2.1.193): a protopanaxadiol-type ginsenoside with one glucosyl residue at position 3 + H2O = a protopanaxadiol-type ginsenoside with no glycosidic modification at position 3 + D-glucopyranose
   note: natural substrates
   ids: MetaCyc RXN-14619; BRENDA BR50703
- protodioscin 26-O-beta-D-glucosidase (EC 3.2.1.186); avenacosidase (EC 3.2.1.188): avenacoside B + H2O = 26-desgluco-avenacoside B + D-glucose
   note: natural substrates
   ids: MetaCyc RXN-14980; BRENDA BR50808
- ginsenosidase type I (EC 3.2.1.193); 20-O-multi-glycoside ginsenosidase (EC 3.2.1.195): a protopanaxadiol-type ginsenoside with two glycosyl residues at position 20 + H2O = a protopanaxadiol-type ginsenoside with a single glucosyl residue at position 20 + a monosaccharide
   note: natural substrates
   ids: MetaCyc RXN-14623; BRENDA BR50829
- beta-1,2-mannosidase (EC 3.2.1.197): beta-D-mannopyranosyl-(1->2)-beta-D-mannopyranosyl-(1->2)-D-mannopyranose + H2O = beta-D-mannopyranosyl-(1->2)-D-mannopyranose + alpha-D-mannopyranose
   note: natural substrates
   ids: MetaCyc RXN-17506; BRENDA BR51774
- oleuropein beta-glucosidase (EC 3.2.1.206); beta-glucosidase (EC 3.2.1.21): oleuropein + H2O = oleuropein aglycone + D-glucopyranose
   note: natural substrates
   ids: MetaCyc RXN-18857; BRENDA BR52016,BS438414
- 1,3-alpha-isomaltosidase (EC 3.2.1.204): cyclobis-(1->6)-alpha-nigerosyl + 2 H2O = 2 isomaltose
   note: natural substrates
   ids: MetaCyc RXN-18150; BRENDA BR52183
- glucosylglycerate hydrolase (EC 3.2.1.208): 2-O-(alpha-D-glucopyranosyl)-D-glycerate + H2O = D-glucopyranose + D-glycerate
   note: natural substrates
   ids: MetaCyc RXN-14901; BRENDA BR52545
- oligo-1,6-glucosidase (EC 3.2.1.10); protein-glucosylgalactosylhydroxylysine glucosidase (EC 3.2.1.107); alpha-glucosidase (EC 3.2.1.20); kojibiose hydrolase (EC 3.2.1.216); glucan 1,4-alpha-glucosidase (EC 3.2.1.3); glucan 1,6-alpha-glucosidase (EC 3.2.1.70): kojibiose + H2O = beta-D-glucopyranose + D-glucopyranose
   note: natural substrates
   ids: MetaCyc RXN-22644; BRENDA BR53433,BS214432,BS94197
- oligo-1,6-glucosidase (EC 3.2.1.10); steryl-beta-glucosidase (EC 3.2.1.104); mannosyl-oligosaccharide glucosidase (EC 3.2.1.106); endoglycosylceramidase (EC 3.2.1.123); coniferin beta-glucosidase (EC 3.2.1.126); thioglucosidase (EC 3.2.1.147); beta-apiosyl-beta-glucosidase (EC 3.2.1.161); exo-1,4-beta-D-glucosaminidase (EC 3.2.1.165); hesperidin 6-O-alpha-L-rhamnosyl-beta-D-glucosidase (EC 3.2.1.168); alpha-D-xyloside xylohydrolase (EC 3.2.1.177); 4-hydroxy-7-methoxy-3-oxo-3,4-dihydro-2H-1,4-benzoxazin-2-yl glucoside beta-D-glucosidase (EC 3.2.1.182); protodioscin 26-O-beta-D-glucosidase (EC 3.2.1.186); alpha-glucosidase (EC 3.2.1.20); mannosyl-oligosaccharide alpha-1,3-glucosidase (EC 3.2.1.207); beta-glucosidase (EC 3.2.1.21); beta-galactosidase (EC 3.2.1.23); beta-D-fucosidase (EC 3.2.1.38); glucosylceramidase (EC 3.2.1.45); beta-N-acetylhexosaminidase (EC 3.2.1.52); glucan 1,3-beta-glucosidase (EC 3.2.1.58); glycosylceramidase (EC 3.2.1.62); glucan 1,4-beta-glucosidase (EC 3.2.1.74); 6-phospho-beta-glucosidase (EC 3.2.1.86); Sulfolobus solfataricus beta-glycosidase (EC 3.2.1.B26): 4-methylumbelliferyl-alpha-D-glucoside + H2O = 4-methylumbelliferone + D-glucose
   note: natural substrates
   ids: MetaCyc RXN-10769; SABIO-RK 11999; BRENDA BS115362,BS13704,BS214485,BS259727,BS372002
-  (EC 3.2.1); beta-galactosidase (EC 3.2.1.23); beta-D-fucosidase (EC 3.2.1.38); glycosylceramidase (EC 3.2.1.62): lactulose + H2O = D-galactose + D-fructose
   note: natural substrates
   ids: MetaCyc RXN-17726; SABIO-RK 14948; BRENDA BS115616,BS140062
-  (EC 3.2.1.M17); beta-galactosidase (EC 3.2.1.23): D-galactopyranosyl-(1rarr6)-D-galactopyranose + H2O = D-galactopyranose
   note: This reaction describes endo-hydrolysis of a polymeric compound. The substrate should be shown as (1,6-β-D-galactosyl)(n+m), while the two products should be (1,6-β-D-galactosyl)n and (1,6-β-D-galactosyl)m, respectively. These numbers are not displayed properly due to limitations in the software.; natural substrates
   ids: MetaCyc RXN-19768; BRENDA BS115647
- alpha-glucosidase (EC 3.2.1.20); glucan 1,4-alpha-glucosidase (EC 3.2.1.3); amylo-alpha-1,6-glucosidase (EC 3.2.1.33): D-glucose + maltooligosaccharide = maltooligosaccharide
   note: natural substrates, polymer
   ids: MetaCyc MALTODEXGLUCOSID-RXN; BRENDA BS115714,BS381411
- glucan 1,4-alpha-maltohexaosidase (EC 3.2.1.98); alpha-glucosidase (EC 3.2.1.20); mannosyl-oligosaccharide alpha-1,3-glucosidase (EC 3.2.1.207); glucan 1,4-alpha-glucosidase (EC 3.2.1.3): maltohexaose + H2O = D-glucose + maltopentaose
   note: natural substrates
   ids: MetaCyc RXN-14282; BRENDA BS115900
- glucan 1,3-beta-glucosidase (EC 3.2.1.58); endo-1,3(4)-beta-glucanase (EC 3.2.1.6); glycosylceramidase (EC 3.2.1.62); glucan 1,4-beta-glucosidase (EC 3.2.1.74); glucan endo-1,6-beta-glucosidase (EC 3.2.1.75); 6-phospho-beta-glucosidase (EC 3.2.1.86); cellulose 1,4-beta-cellobiosidase (non-reducing end) (EC 3.2.1.91); arabinan endo-1,5-alpha-L-arabinanase (EC 3.2.1.99); Sulfolobus solfataricus beta-glycosidase (EC 3.2.1.B26); Pyrococcus furiosus beta-glycosidase (EC 3.2.1.B28); beta-rutinosidase (EC 3.2.1.B31); Sulfolobus shibatae beta-glycosidase (EC 3.2.1.B33); Sulfolobus acidocaldarius beta-glycosidase (EC 3.2.1.B34); Thermococcus kodakaraensis beta-glycosidase (EC 3.2.1.B35); Pyrococcus horikoshii beta-glycosidase (EC 3.2.1.B40); Thermus thermophilus beta-glycosidase (EC 3.2.1.B41); steryl-beta-glucosidase (EC 3.2.1.104); lactase (EC 3.2.1.108); 2-deoxyglucosidase (EC 3.2.1.112); prunasin beta-glucosidase (EC 3.2.1.118); vicianin beta-glucosidase (EC 3.2.1.119); oligoxyloglucan beta-glycosidase (EC 3.2.1.120); endoglycosylceramidase (EC 3.2.1.123); coniferin beta-glucosidase (EC 3.2.1.126); glucan 1,4-alpha-maltohydrolase (EC 3.2.1.133); chitinase (EC 3.2.1.14); thioglucosidase (EC 3.2.1.147); beta-primeverosidase (EC 3.2.1.149); beta-apiosyl-beta-glucosidase (EC 3.2.1.161); exo-1,4-beta-D-glucosaminidase (EC 3.2.1.165); hesperidin 6-O-alpha-L-rhamnosyl-beta-D-glucosidase (EC 3.2.1.168); beta-D-glucopyranosyl abscisate beta-glucosidase (EC 3.2.1.175); cellulose 1,4-beta-cellobiosidase (reducing end) (EC 3.2.1.176); 4-hydroxy-7-methoxy-3-oxo-3,4-dihydro-2H-1,4-benzoxazin-2-yl glucoside beta-D-glucosidase (EC 3.2.1.182); protodioscin 26-O-beta-D-glucosidase (EC 3.2.1.186); avenacosidase (EC 3.2.1.188); ginsenosidase type III (EC 3.2.1.191); ginsenoside Rb1 beta-glucosidase (EC 3.2.1.192); ginsenosidase type I (EC 3.2.1.193); ginsenosidase type IV (EC 3.2.1.194); alpha-glucosidase (EC 3.2.1.20); oleuropein beta-glucosidase (EC 3.2.1.206); beta-glucosidase (EC 3.2.1.21); beta-galactosidase (EC 3.2.1.23); beta-mannosidase (EC 3.2.1.25); glucan 1,4-alpha-glucosidase (EC 3.2.1.3); beta-glucuronidase (EC 3.2.1.31); xylan 1,4-beta-xylosidase (EC 3.2.1.37); beta-D-fucosidase (EC 3.2.1.38); glucan endo-1,3-beta-D-glucosidase (EC 3.2.1.39); cellulase (EC 3.2.1.4); alpha-L-rhamnosidase (EC 3.2.1.40); glucosylceramidase (EC 3.2.1.45); beta-N-acetylhexosaminidase (EC 3.2.1.52); non-reducing end alpha-L-arabinofuranosidase (EC 3.2.1.55): 4-nitrophenyl beta-D-glucoside + H2O = 4-nitrophenol + D-glucose
   note: natural substrates
   ids: MetaCyc RXN-14722; SABIO-RK 9844; BRENDA BS13708,BS140033
- lactase (EC 3.2.1.108); prunasin beta-glucosidase (EC 3.2.1.118); oligoxyloglucan beta-glycosidase (EC 3.2.1.120); coniferin beta-glucosidase (EC 3.2.1.126); chitinase (EC 3.2.1.14); galactan 1,3-beta-galactosidase (EC 3.2.1.145); beta-apiosyl-beta-glucosidase (EC 3.2.1.161); 4-hydroxy-7-methoxy-3-oxo-3,4-dihydro-2H-1,4-benzoxazin-2-yl glucoside beta-D-glucosidase (EC 3.2.1.182); avenacosidase (EC 3.2.1.188); beta-glucosidase (EC 3.2.1.21); alpha-galactosidase (EC 3.2.1.22); beta-galactosidase (EC 3.2.1.23); beta-mannosidase (EC 3.2.1.25); xylan 1,4-beta-xylosidase (EC 3.2.1.37); beta-D-fucosidase (EC 3.2.1.38); alpha-L-rhamnosidase (EC 3.2.1.40); glucosylceramidase (EC 3.2.1.45); beta-N-acetylhexosaminidase (EC 3.2.1.52); non-reducing end alpha-L-arabinofuranosidase (EC 3.2.1.55); glucan 1,3-beta-glucosidase (EC 3.2.1.58); glycosylceramidase (EC 3.2.1.62); glucan 1,4-beta-glucosidase (EC 3.2.1.74); arabinogalactan endo-beta-1,4-galactanase (EC 3.2.1.89); cellulose 1,4-beta-cellobiosidase (non-reducing end) (EC 3.2.1.91); extracellular agarase (EC 3.2.1.B1); Sulfolobus solfataricus beta-glycosidase (EC 3.2.1.B26); Pyrococcus furiosus beta-glycosidase (EC 3.2.1.B28); Sulfolobus acidocaldarius beta-glycosidase (EC 3.2.1.B34); Thermococcus kodakaraensis beta-glycosidase (EC 3.2.1.B35); Pyrococcus horikoshii beta-glycosidase (EC 3.2.1.B40); Thermus thermophilus beta-glycosidase (EC 3.2.1.B41): 4-nitrophenyl beta-D-galactoside + H2O = 4-nitrophenol + D-galactose
   note: natural substrates
   ids: MetaCyc RXN-19765; SABIO-RK 7239; BRENDA BS13709,BS140030,BS374156
- coniferin beta-glucosidase (EC 3.2.1.126); ginsenosidase type I (EC 3.2.1.193); beta-glucosidase (EC 3.2.1.21); xylan 1,4-beta-xylosidase (EC 3.2.1.37); alpha-L-rhamnosidase (EC 3.2.1.40); non-reducing end alpha-L-arabinofuranosidase (EC 3.2.1.55); glucan 1,3-beta-glucosidase (EC 3.2.1.58); endo-1,4-beta-xylanase (EC 3.2.1.8); arabinan endo-1,5-alpha-L-arabinanase (EC 3.2.1.99); Pyrococcus furiosus beta-glycosidase (EC 3.2.1.B28): p-nitrophenyl-alpha-L-arabinofuranoside + H2O = p-nitrophenol + alpha-L-arabinofuranose
   note: natural substrates
   ids: MetaCyc RXN-19769; SABIO-RK 8108; BRENDA BS139692,BS189690
- alpha-L-fucosidase (EC 3.2.1.51): Fuc-alpha-(1-3)-GlcNAc + H2O = alpha-L-fucose + N-acetyl-D-glucosamine
   note: natural substrates
   ids: MetaCyc RXN197R-54; BRENDA BS140012
- steryl-beta-glucosidase (EC 3.2.1.104); lactase (EC 3.2.1.108); beta-glucosidase (EC 3.2.1.21); glycosylceramidase (EC 3.2.1.62): phlorizin + H2O = phloretin + beta-D-glucose
   note: natural substrates
   ids: MetaCyc RXN-22887; BRENDA BS140056,BS189635
- dextran 1,6-alpha-isomaltotriosidase (EC 3.2.1.95); dextranase (EC 3.2.1.11): dextran + H2O = isomaltotriose
   note: natural substrates, polymer
   ids: MetaCyc 3.2.1.95-RXN; BRENDA BS140107
-  (EC 3.2.1); oligo-1,6-glucosidase (EC 3.2.1.10); alpha-glucosidase (EC 3.2.1.20); mannosyl-oligosaccharide alpha-1,3-glucosidase (EC 3.2.1.207); glucan 1,4-alpha-glucosidase (EC 3.2.1.3); glucan 1,6-alpha-glucosidase (EC 3.2.1.70): nigerose + H2O = 2 D-glucose
   note: natural substrates
   ids: MetaCyc RXN0-5395; SABIO-RK 11697,11790; BRENDA BS214422,BS94192
- alpha-glucosidase (EC 3.2.1.20); glucan 1,4-alpha-glucosidase (EC 3.2.1.3): maltoheptaose + H2O = maltohexaose + D-glucose
   note: natural substrates
   ids: MetaCyc RXN-14283; BRENDA BS259699
- glucan 1,4-beta-glucosidase (EC 3.2.1.74); cellulose 1,4-beta-cellobiosidase (non-reducing end) (EC 3.2.1.91);  (EC 3.2.1); cellulose 1,4-beta-cellobiosidase (reducing end) (EC 3.2.1.176); glucan endo-1,3-beta-D-glucosidase (EC 3.2.1.39); cellulase (EC 3.2.1.4): cellotetraose + H2O = 2 cellobiose
   note: This enzyme catalyzes the hydrolysis of (1→4)-β-D-glucosidic linkages in cellulose and cellotetraose, releasing cellobiose from the reducing ends of the chains.  Some exocellulases, most of which belong to the glycoside hydrolase family 48 (GH48, formerly known as cellulase family L), act at the reducing ends of cellulose and similar substrates. The CelS enzyme from Clostridium thermocellum is the most abundant subunit of the cellulosome formed by the organism.; This enzyme catalyzes the hydrolysis of (1→4)-β-D-glucosidic linkages in cellulose and cellotetraose, releasing cellobiose from the non-reducing ends of the chains.; natural substrates
   ids: MetaCyc RXN-12289,RXN-12305; BRENDA BS259808
- avenacosidase (EC 3.2.1.188); beta-glucosidase (EC 3.2.1.21); alpha-L-rhamnosidase (EC 3.2.1.40); beta-N-acetylhexosaminidase (EC 3.2.1.52): p-nitrophenyl-alpha-L-rhamnopyranoside + H2O = 4-nitrophenol + alpha-L-rhamnopyranoside
   note: natural substrates
   ids: MetaCyc RXN-16250; SABIO-RK 15202; BRENDA BS259901,BS425768
- glucan 1,6-alpha-isomaltosidase (EC 3.2.1.94); dextranase (EC 3.2.1.11): isomaltose = dextran
   note: natural substrates, polymer
   ids: MetaCyc 3.2.1.94-RXN; BRENDA BS322442
- 2-deoxyglucosidase (EC 3.2.1.112); mannosyl-oligosaccharide 1,2-alpha-mannosidase (EC 3.2.1.113); mannosyl-oligosaccharide 1,3-1,6-alpha-mannosidase (EC 3.2.1.114); 1,6-alpha-D-mannosidase (EC 3.2.1.163); alpha-glucosidase (EC 3.2.1.20); endoplasmic reticulum Man9GlcNAc2 1,2-alpha-mannosidase (EC 3.2.1.209); beta-glucosidase (EC 3.2.1.21); beta-galactosidase (EC 3.2.1.23); alpha-mannosidase (EC 3.2.1.24); xylan 1,4-beta-xylosidase (EC 3.2.1.37): H2O + p-nitrophenyl-alpha-D-mannoside = alpha-D-mannose + p-nitrophenol
   note: natural substrates
   ids: MetaCyc RXN-22445; SABIO-RK 9854; BRENDA BS361054,BS361075
- glucan 1,4-alpha-maltotriohydrolase (EC 3.2.1.116); alpha-D-xyloside xylohydrolase (EC 3.2.1.177); alpha-glucosidase (EC 3.2.1.20); glucan 1,4-alpha-glucosidase (EC 3.2.1.3); glucan 1,6-alpha-glucosidase (EC 3.2.1.70): maltotetraose + H2O = maltotriose + D-glucose
   note: natural substrates
   ids: MetaCyc MALTET-RXN; SABIO-RK 10231; BRENDA BS361124,BS373768
- mycodextranase (EC 3.2.1.61): nigeran + H2O = nigerose + 4-alpha-D-nigerosylglucose
   note: natural substrates
   ids: MetaCyc 3.2.1.61-RXN; BRENDA BS369783
- exo-alpha-sialidase (EC 3.2.1.18): alpha(2-3)-sialyllactose + H2O = sialic acid + lactose
   note: natural substrates
   ids: MetaCyc RXN-22452; SABIO-RK 13050,13085; BRENDA BS370854,BS452727
- beta-apiosyl-beta-glucosidase (EC 3.2.1.161); oleuropein beta-glucosidase (EC 3.2.1.206); beta-glucosidase (EC 3.2.1.21); glycosylceramidase (EC 3.2.1.62): apigenin-7-beta-glucopyranoside + H2O = apigenin + beta-D-glucose
   note: natural substrates
   ids: MetaCyc RXN-22893; SABIO-RK 12345; BRENDA BS370866,BS439135
-  (EC 3.2.1.M22); beta-glucosidase (EC 3.2.1.21): glucoevatromonoside + H2O = evatromonoside + beta-D-glucose
   note: natural substrates
   ids: MetaCyc RXN-20982; BRENDA BS370965
- glycosylceramidase (EC 3.2.1.62); beta-glucosidase (EC 3.2.1.21): luteolin-4'-beta-glucopyranoside + H2O = luteolin + beta-D-glucose
   note: natural substrates
   ids: MetaCyc RXN-22890; SABIO-RK 12355; BRENDA BS371028
- oleuropein beta-glucosidase (EC 3.2.1.206); beta-glucosidase (EC 3.2.1.21); glycosylceramidase (EC 3.2.1.62): luteolin-7-beta-glucopyranoside + H2O = luteolin + beta-D-glucose
   note: natural substrates
   ids: MetaCyc RXN-22889; SABIO-RK 12356; BRENDA BS371029,BS439718
- glycosylceramidase (EC 3.2.1.62); beta-glucosidase (EC 3.2.1.21): naringenin-7-beta-glucopyranoside + H2O = naringenin + beta-D-glucose
   note: natural substrates
   ids: MetaCyc RXN-22891; SABIO-RK 12346; BRENDA BS371074
- beta-amylase (EC 3.2.1.2); alpha-glucosidase (EC 3.2.1.20); beta-glucosidase (EC 3.2.1.21); alpha-galactosidase (EC 3.2.1.22); beta-galactosidase (EC 3.2.1.23); xylan 1,4-beta-xylosidase (EC 3.2.1.37); beta-D-fucosidase (EC 3.2.1.38); alpha-N-acetylgalactosaminidase (EC 3.2.1.49); non-reducing end alpha-L-arabinofuranosidase (EC 3.2.1.55); glycosylceramidase (EC 3.2.1.62); extracellular agarase (EC 3.2.1.B1): p-nitrophenyl alpha-D-galactopyranoside + H2O = p-nitrophenol + alpha-D-galactose
   note: natural substrates
   ids: MetaCyc RXN-17830; SABIO-RK 9869; BRENDA BS371088,BS374141
- Pyrococcus furiosus beta-glycosidase (EC 3.2.1.B28); beta-rutinosidase (EC 3.2.1.B31); alpha-L-rhamnosidase (EC 3.2.1.40): quercetin 3-alpha-L-rhamnopyranoside + H2O = quercetin + L-rhamnose
   note: natural substrates
   ids: KEGG R02436; MetaCyc QUERCITRINASE-RXN; BRENDA BS371889,BS423995
- beta-glucosidase (EC 3.2.1.21); glycosylceramidase (EC 3.2.1.62): eriodictyol-7-beta-D-glucopyranoside + H2O = eriodictyol + D-glucose
   note: natural substrates
   ids: MetaCyc RXN-22892; BRENDA BS373156
- alpha-glucosidase (EC 3.2.1.20); glucan 1,4-alpha-glucosidase (EC 3.2.1.3): maltopentaose + H2O = maltotetraose + beta-D-glucose
   note: natural substrates
   ids: MetaCyc RXN-14281; SABIO-RK 10219; BRENDA BS373757,BS435607
- alpha-amylase (EC 3.2.1.1); glucan 1,4-alpha-maltohydrolase (EC 3.2.1.133); beta-amylase (EC 3.2.1.2); cyclomaltodextrinase (EC 3.2.1.54): amylose + H2O = beta-maltose
   note: natural substrates
   ids: MetaCyc 3.2.1.133-RXN; BRENDA BS139926,BS139930,BS374651
- alpha-amylase (EC 3.2.1.1): amylose + H2O = malto-oligosaccharides
   note: natural substrates, polymer
   ids: MetaCyc 2.4.1.161-RXN,ALPHA-AMYL-RXN; BRENDA BS380468
- thioglucosidase (EC 3.2.1.147): sinigrin + H2O = D-glucose + (1Z)-N-(sulfooxy)but-3-enimidothioic acid
   note: natural substrates
   ids: MetaCyc RXN-11183; BRENDA BS382812
- inulinase (EC 3.2.1.7); fructan beta-fructosidase (EC 3.2.1.80): inulin + H2O = D-fructose + fructo-oligosaccharides
   note: natural substrates, generic, polymer
   ids: MetaCyc 3.2.1.7-RXN; BRENDA BS384926
- poly(ADP-ribose) glycohydrolase (EC 3.2.1.143): 2'-O-acetyl-ADP-ribose + H2O = ADP-ribose + acetate
   note: natural substrates
   ids: MetaCyc RXN0-7013; BRENDA BS392907,BS446321
- alpha-L-rhamnosidase (EC 3.2.1.40): hesperidin + H2O = hesperetin 7-O-glucoside + alpha-L-rhamnose
   note: natural substrates
   ids: MetaCyc RXN-16249; BRENDA BS409574,BS417089
- ginsenosidase type I (EC 3.2.1.193); 20-O-multi-glycoside ginsenosidase (EC 3.2.1.195); xylan 1,4-beta-xylosidase (EC 3.2.1.37); non-reducing end alpha-L-arabinofuranosidase (EC 3.2.1.55); ginsenosidase type II (EC 3.2.1.B23): ginsenoside Rc + H2O = ginsenoside Rd + L-arabinofuranose
   note: natural substrates
   ids: MetaCyc RXN-14597; BRENDA BS417034,BS443597
- beta-glucosidase (EC 3.2.1.21): scopolin + H2O = scopoletin + beta-D-glucose
   note: natural substrates
   ids: MetaCyc RXN-14179; BRENDA BS422072,BS422073
- vicianin beta-glucosidase (EC 3.2.1.119): (R)-amygdalin + H2O = (R)-mandelonitrile + beta-gentiobiose
   note: natural substrates
   ids: MetaCyc RXN-13610; BRENDA BS422219
- ginsenosidase type III (EC 3.2.1.191): ginsenoside C-Mc1 + H2O = ginsenoside C-Mc + D-glucopyranose
   note: natural substrates
   ids: MetaCyc RXN-14612; BRENDA BS423588
- ginsenosidase type III (EC 3.2.1.191): ginsenoside C-Mx1 + H2O = ginsenoside C-Mx + D-glucopyranose
   note: natural substrates
   ids: MetaCyc RXN-14614; BRENDA BS423589
- ginsenosidase type III (EC 3.2.1.191): ginsenoside C-O + H2O = ginsenoside C-Y + D-glucopyranose
   note: natural substrates
   ids: MetaCyc RXN-14609; BRENDA BS423590
- ginsenosidase type III (EC 3.2.1.191); ginsenosidase type I (EC 3.2.1.193); Sulfolobus solfataricus beta-glycosidase (EC 3.2.1.B26): ginsenoside F2 + H2O = ginsenoside C-K + D-glucopyranose
   note: natural substrates
   ids: MetaCyc RXN-14605; BRENDA BS423591
- ginsenosidase type IV (EC 3.2.1.194); beta-glucosidase (EC 3.2.1.21): ginsenoside R1 + H2O = ginsenoside Rg1 + D-xylose
   note: natural substrates
   ids: MetaCyc RXN-14581; BRENDA BS423592
- ginsenosidase type II (EC 3.2.1.B23); Sulfolobus solfataricus beta-glycosidase (EC 3.2.1.B26);  (EC 3.2.1.z); ginsenosidase type I (EC 3.2.1.193): ginsenoside Rb1 + H2O = ginsenoside C-K + D-glucopyranose
   note: natural substrates
   ids: MetaCyc RXN-14599; BRENDA BS423593
- ginsenosidase type I (EC 3.2.1.193): ginsenoside Rb1 + H2O = ginsenoside F2 + D-glucopyranose
   note: natural substrates
   ids: MetaCyc RXN-14587; BRENDA BS423594
- ginsenosidase type III (EC 3.2.1.191): ginsenoside Rb2 + H2O = ginsenoside C-O + D-glucopyranose
   note: natural substrates
   ids: MetaCyc RXN-14608; BRENDA BS423598
- ginsenosidase type III (EC 3.2.1.191); ginsenosidase type II (EC 3.2.1.B23); Sulfolobus acidocaldarius beta-glycosidase (EC 3.2.1.B34);  (EC 3.2.1.z): ginsenoside Rb2 + 2 H2O = ginsenoside C-Y + 2 D-glucose
   note: natural substrates
   ids: MetaCyc RXN-14600; BRENDA BS423599
- ginsenosidase type III (EC 3.2.1.191): ginsenoside Rb3 + H2O = ginsenoside C-Mx1 + D-glucopyranose
   note: natural substrates
   ids: MetaCyc RXN-14613; BRENDA BS423602
- ginsenosidase type I (EC 3.2.1.193): ginsenoside Rb3 + H2O = ginsenoside F2 + D-glucopyranose + D-xylopyranose
   note: natural substrates
   ids: MetaCyc RXN-14590; BRENDA BS423603
- ginsenosidase type III (EC 3.2.1.191); ginsenosidase type II (EC 3.2.1.B23);  (EC 3.2.1.z): ginsenoside Rb3 + H2O = ginsenoside Mx + D-glucopyranose
   note: natural substrates
   ids: MetaCyc RXN-14598; BRENDA BS423604
- ginsenosidase type I (EC 3.2.1.193); 20-O-multi-glycoside ginsenosidase (EC 3.2.1.195): ginsenoside Rb3 + H2O = ginsenoside Rd + D-xylose
   note: natural substrates
   ids: MetaCyc RXN-14596; BRENDA BS423605
- ginsenosidase type III (EC 3.2.1.191): ginsenoside Rc + H2O = ginsenoside C-Mc1 + D-glucopyranose
   note: natural substrates
   ids: MetaCyc RXN-14610; BRENDA BS423606
- ginsenosidase type I (EC 3.2.1.193): ginsenoside Rc + H2O = ginsenoside F2 + D-glucopyranose + L-arabinofuranose
   note: natural substrates
   ids: MetaCyc RXN-14589; BRENDA BS423607
- ginsenosidase type III (EC 3.2.1.191); ginsenosidase type II (EC 3.2.1.B23); Sulfolobus acidocaldarius beta-glycosidase (EC 3.2.1.B34);  (EC 3.2.1.z): ginsenoside Rc + H2O = ginsenoside Mc + D-glucopyranose
   note: natural substrates
   ids: MetaCyc RXN-14601; BRENDA BS423608
- ginsenosidase type IV (EC 3.2.1.194); beta-glucosidase (EC 3.2.1.21): ginsenoside Rf + H2O = ginsenoside Rh1 + D-glucose
   note: natural substrates
   ids: MetaCyc RXN-14584; BRENDA BS423615
- ginsenosidase type IV (EC 3.2.1.194): ginsenoside Rh1 + H2O = protopanaxatriol + D-glucose
   note: natural substrates
   ids: MetaCyc RXN-14586; BRENDA BS423619,BS448647
- ginsenosidase type III (EC 3.2.1.191): gypenoside XVII + H2O = gypenoside LXXV + D-glucopyranose
   note: natural substrates
   ids: MetaCyc RXN-11134; BRENDA BS423657
- protodioscin 26-O-beta-D-glucosidase (EC 3.2.1.186): protogracillin = 26-deglucoprotogracillin + D-glucose
   note: natural substrates
   ids: MetaCyc RXN-14634; BRENDA BS423973
- exo-alpha-sialidase (EC 3.2.1.18): 6'-sialyllactose + H2O = sialic acid + lactose
   note: natural substrates
   ids: MetaCyc RXN1P3V-74; BRENDA BS429828
- galactan 1,3-beta-galactosidase (EC 3.2.1.145): beta-1,3-D-galactobiose + H2O = 2 D-galactose
   note: natural substrates
   ids: MetaCyc RXN-19766; BRENDA BS431679
- isopullulanase (EC 3.2.1.57); glucan 1,6-alpha-isomaltosidase (EC 3.2.1.94); 1,3-alpha-isomaltosidase (EC 3.2.1.204); isomaltose glucohydrolase (EC 3.2.1.205): panose + H2O = isomaltose + alpha-D-glucopyranose
   note: natural substrates
   ids: MetaCyc RXN-16612; BRENDA BS441841,BS94470,BS94773
- Sulfolobus solfataricus beta-glycosidase (EC 3.2.1.B26);  (EC 3.2.1.z); ginsenosidase type III (EC 3.2.1.191): ginsenoside Rd + H2O = ginsenoside C-K + D-glucopyranose
   note: natural substrates
   ids: MetaCyc RXN-14617; BRENDA BS443599
- glycosylceramidase (EC 3.2.1.62); steryl-beta-glucosidase (EC 3.2.1.104): ergosteryl 3-O-beta-D-glucoside + H2O = D-glucose + ergosterol
   note: natural substrates
   ids: MetaCyc RXN3O-9782; BRENDA BS447497,BS447499
- ginsenosidase type III (EC 3.2.1.191): ginsenoside Rb1 + H2O = gypenoside LXXV + D-glucopyranose
   note: natural substrates
   ids: MetaCyc RXN-14618; BRENDA BS448614
- ginsenosidase type IV (EC 3.2.1.194): ginsenoside Rf + H2O = protopanaxatriol + D-glucopyranose
   note: natural substrates
   ids: MetaCyc RXN-14629; BRENDA BS448640
- thioglucosidase (EC 3.2.1.147): gluconapin + H2O = (1E)-N-(sulfooxy)pent-4-enimidothioic acid + D-glucose
   note: natural substrates
   ids: MetaCyc RXN-11182; BRENDA BS448653
- galactan endo-1,6-beta-galactosidase (EC 3.2.1.164); galactan exo-1,6-beta-galactobiohydrolase (non-reducing end) (EC 3.2.1.213): beta-D-Gal(1->6)-beta-D-Gal-(1->6)-D-Gal + H2O = (1->6)-beta-D-galactobiose + beta-D-galactose
   note: This reaction describes endo-hydrolysis of a polymeric compound. The substrate should be shown as (1,6-β-D-galactosyl)(n+m), while the two products should be (1,6-β-D-galactosyl)n and (1,6-β-D-galactosyl)m, respectively. These numbers are not displayed properly due to limitations in the software.; natural substrates
   ids: MetaCyc RXN-21049; BRENDA BS449678
- beta-mannosidase (EC 3.2.1.25): alpha-D-mannose 1-phosphate + H2O = alpha-D-mannose + phosphate
   note: natural substrates
   ids: MetaCyc RXN-17725; BRENDA BS73622
- glucan 1,4-alpha-maltotetraohydrolase (EC 3.2.1.60): starch + H2O = maltotetraose
   note: natural substrates
   ids: MetaCyc ISOAMYL-RXN; BRENDA BS94544,BS94545
- 2,6-beta-fructan 6-levanbiohydrolase (EC 3.2.1.64); levanase (EC 3.2.1.65): 3 levan + 7 H2O = 10 levanbiose
   note: natural substrates
   ids: MetaCyc 3.2.1.64-RXN; BRENDA BS94563
- peptidoglycan beta-N-acetylmuramidase (EC 3.2.1.92): O-[2-acetamido-3-O-(D-1-carboxyethyl)-2-deoxy-beta-D-glucopyranosyl]-(1-4)-2-acetamido-2-deoxy-D-glucose + H2O = 2-acetamido-3-O-(D-1-carboxyethyl)-2-deoxy-beta-D-glucose + 2-acetamido-2-deoxy-D-glucose
   note: natural substrates
   ids: MetaCyc 3.2.1.92-RXN; BRENDA BS94767
- isopullulanase (EC 3.2.1.57); glucan 1,6-alpha-isomaltosidase (EC 3.2.1.94); dextranase (EC 3.2.1.11): pullulan + H2O = isopanose
   note: natural substrates
   ids: MetaCyc 3.2.1.57-RXN; BRENDA BS94771
- glucuronosyl-disulfoglucosamine glucuronidase (EC 3.2.1.56): 3-D-glucuronosyl-N2,6-disulfo-beta-D-glucosamine + H2O = D-glucuronate + N2,6-disulfo-D-glucosamine
   note: natural substrates
   ids: KEGG R04512,R06143; BRENDA BR16010
- 3-deoxyoctulosonase (EC 3.2.1.144): 3-deoxyoctulosonyl-lipopolysaccharide + H2O = 3-deoxyoctulosonic acid + lipopolysaccharide
   note: natural substrates, generic, polymer
   ids: KEGG R06054; BRENDA BR22660
- alpha-glucuronidase (EC 3.2.1.139): an alpha-D-glucuronoside + H2O = an alcohol + D-glucuronate
   note: general reaction; natural substrates
   ids: KEGG R01480; MetaCyc 3.2.1.139-RXN; BRENDA BR2715
- 2-deoxyglucosidase (EC 3.2.1.112): a 2-deoxy-alpha-D-glucoside + H2O = 2-deoxy-D-glucose + a primary alcohol
   note: natural substrates
   ids: KEGG R02588; BRENDA BR48177
- endoglycosylceramidase (EC 3.2.1.123): oligoglycosylglucosylceramide + H2O = ceramide + oligoglycosylglucose
   note: natural substrates, generic
   ids: KEGG R04118; BRENDA BR48188
- glycyrrhizin hydrolase (EC 3.2.1.128): glycyrrhizin + H2O = beta-D-glucuronosyl-(1->2)-D-glucuronate + glycyrrhetinate
   note: natural substrates
   ids: KEGG R03906; BRENDA BR48192
- protein O-GlcNAcase (EC 3.2.1.169): [protein]-3-O-(N-acetyl-beta-D-glucosaminyl)-L-serine + H2O = [protein]-L-serine + N-acetyl-D-glucosamine
   note: natural substrates, protein
   ids: MetaCyc RXN-11892; BRENDA BR49371
- beta-fructofuranosidase (EC 3.2.1.26); sucrose 6-phosphate hydrolase (EC 3.2.1.B3): beta-D-fructofuranosyl 6-O-phosphono-alpha-D-glucopyranoside + H2O = alpha-D-glucopyranosyl 6-phosphate + beta-D-fructofuranose
   note: natural substrates
   ids: KEGG R06102; SABIO-RK 3666; BRENDA BR49793
- non-reducing end beta-L-arabinofuranosidase (EC 3.2.1.185): beta-L-arabinofuranosyl-(1->2)-beta-L-arabinofuranose + H2O = 2 beta-L-arabinofuranose
   note: natural substrates
   ids: MetaCyc RXN-14089; BRENDA BR50548
- dioscin glycosidase (diosgenin-forming) (EC 3.2.1.189): 3-O-[alpha-L-Rha-(1->4)-[alpha-L-Rha-(1->2)]-beta-D-Glc]diosgenin + 3 H2O = D-glucose + 2 L-rhamnose + diosgenin
   note: natural substrates
   ids: MetaCyc RXN-14573; BRENDA BR50687
- dioscin glycosidase (3-O-beta-D-Glc-diosgenin-forming) (EC 3.2.1.190): 3-O-[alpha-L-Rha-(1->4)-[alpha-L-Rha-(1->2)]-beta-D-Glc]diosgenin + 2 H2O = 2 L-rhamnopyranose + diosgenin 3-O-beta-D-glucopyranoside
   note: natural substrates
   ids: BRENDA BR50688
- (Ara-f)3-Hyp beta-L-arabinobiosidase (EC 3.2.1.187): 4-O-(beta-L-arabinofuranosyl-(1->2)-beta-L-arabinofuranosyl-(1->2)-beta-L-arabinofuranosyl)-(2S,4S)-4-hydroxyproline + H2O = 4-O-(beta-L-arabinofuranosyl)-(2S,4S)-4-hydroxyproline + beta-L-arabinofuranosyl-(1->2)-beta-L-arabinofuranose
   note: natural substrates
   ids: MetaCyc RXN-14092; BRENDA BR50807
- cellulose 1,4-beta-cellobiosidase (reducing end) (EC 3.2.1.176); cellulase (EC 3.2.1.4); cellulose 1,4-beta-cellobiosidase (non-reducing end) (EC 3.2.1.91): celloligosaccharides + H2O = cellobiose + H2O
   note: natural substrates
   ids: BRENDA BS259935
- exo-alpha-sialidase (EC 3.2.1.18): ganglioside GD1a + H2O = ganglioside GM1 + sialic acid
   note: natural substrates
   ids: KEGG R04650,R06253; SABIO-RK 4312; BRENDA BS370960
- mannosyl-oligosaccharide 1,2-alpha-mannosidase (EC 3.2.1.113); mannosyl-oligosaccharide 1,3-1,6-alpha-mannosidase (EC 3.2.1.114); 1,6-alpha-D-mannosidase (EC 3.2.1.163); alpha-mannosidase (EC 3.2.1.24); beta-mannosidase (EC 3.2.1.25): mannobiose + H2O = 2 D-mannopyranose
   note: natural substrates
   ids: BRENDA BS373786,BS381392,BS405791,BS445699,BS94118
- glucan 1,3-beta-glucosidase (EC 3.2.1.58); glucan 1,4-beta-glucosidase (EC 3.2.1.74); beta-glucosidase (EC 3.2.1.21); beta-mannosidase (EC 3.2.1.25): cellohexaose + H2O = cellopentaose + D-glucose
   note: natural substrates
   ids: KEGG R05142,R06109; SABIO-RK 4761; BRENDA BS404642
- beta-N-acetylhexosaminidase (EC 3.2.1.52); beta-N-acetylgalactosaminidase (EC 3.2.1.53): GalNAc-beta-1,4-Gal-beta-1,4-Glc-beta-1,1-Cer = GalNAc + Gal-beta-1,4-Glc-beta-1,1-Cer
   note: natural substrates
   ids: KEGG R03492,R06001; SABIO-RK 3284; BRENDA BS417019
- exo-alpha-sialidase (EC 3.2.1.18): ganglioside GM3 + H2O = N-acetylneuraminate + beta-D-galactosyl-(1->4)-beta-D-glucosylceramide
   note: natural substrates
   ids: KEGG R03491,R05999; SABIO-RK 3283; BRENDA BS447547
- exo-1,4-beta-D-glucosaminidase (EC 3.2.1.165): D-Glucosamine + Chitosan(n) <=> Chitosan(n+1) + H2O
   note: natural substrates
   ids: KEGG R06225,R08715; MetaCyc 3.2.1.165-RXN
- beta-glucosidase (EC 3.2.1.21); glucan 1,4-beta-glucosidase (EC 3.2.1.74): 1,4-beta-D-Glucan(n+1) + H2O <=> 1,4-beta-D-Glucan(n) + beta-D-Glucose
   note: natural substrates, polymer
   ids: KEGG R06077; MetaCyc 3.2.1.74-RXN
- protein O-GlcNAcase (EC 3.2.1.169): [Protein]-3-O-(N-acetyl-D-glucosaminyl)-L-threonine + H2O <=> [Protein]-L-threonine + N-Acetyl-D-glucosamine
   note: Within higher eukaryotes post-translational modification of protein serines/threonine residues with O-linked N-acetylglucosamine (O-GlcNAc) is dynamic, inducible and abundant, regulating many cellular processes by interfering with protein phosphorylation. |FRAME: RXN-11890 "O-GlcNAc transferase (EC 2.4.1.255)"| transfers GlcNAc onto substrate proteins and O-GlcNAcase cleaves GlcNAc from the modified proteins.; natural substrates, protein
   ids: MetaCyc RXN-11891